Organism: Brucella abortus biovar 1 (strain 9-941)

Member: Thymidylate synthase, gene thyA (BruAb1_1394), UniProt Q57CA9, EC 2.1.1.45
  dUMP + (6R)-5,10-methylene-5,6,7,8-tetrahydrofolate = 7,8-dihydrofolate + dTMP [RHEA:12104]
  Location: Cytoplasm
  Function: Catalyzes the reductive methylation of 2'-deoxyuridine-5'-monophosphate (dUMP) to 2'-deoxythymidine-5'-monophosphate (dTMP) while utilizing 5,10-methylenetetrahydrofolate (mTHF) as the methyl donor and reductant in the reaction, yielding dihydrofolate (DHF) as a by-product. This enzymatic reaction provides an intracellular de novo source of dTMP, an essential precursor for DNA biosynthesis.
  Evidence for the pathway: by sequence model

Pathway: dTTP biosynthesis (pyrimidine metabolism) in Brucella abortus biovar 1 (strain 9-941).
